Regulated entity: Macrophage_activation
Type: phenotype
Organism: Homo sapiens
Identifier: SIGNOR-PH126

Curated causal relations that act on it:
- CCL2 (C-C motif chemokine 2) up-regulates Macrophage_activation (phenotype) (indirect).
  Evidence (PMID 32283152; Mus musculus): The rapid replication of SARS-CoV in BALB/c mice induces the delayed release of IFN-α/β, which is accompanied by the influx of many pathogenic inflammatory mononuclear macrophages. The accumulated mononuclear macrophages receive activating signals through the IFN-α/β receptors on their surface and produce more monocyte chemoattractants (such as CCL2, CCL7, and CCL12), resulting in the further accumulation of mononuclear macrophages.
- CCL7 (C-C motif chemokine 7) up-regulates Macrophage_activation (phenotype) (indirect).
  Evidence (PMID 32283152; Mus musculus): The rapid replication of SARS-CoV in BALB/c mice induces the delayed release of IFN-α/β, which is accompanied by the influx of many pathogenic inflammatory mononuclear macrophages. The accumulated mononuclear macrophages receive activating signals through the IFN-α/β receptors on their surface and produce more monocyte chemoattractants (such as CCL2, CCL7, and CCL12), resulting in the further accumulation of mononuclear macrophages.
- IFNAR (complex: IFNAR1, IFNAR2) up-regulates Macrophage_activation (phenotype) (indirect).
  Evidence (PMID 32283152; Mus musculus): The rapid replication of SARS-CoV in BALB/c mice induces the delayed release of IFN-α/β, which is accompanied by the influx of many pathogenic inflammatory mononuclear macrophages. The accumulated mononuclear macrophages receive activating signals through the IFN-α/β receptors on their surface and produce more monocyte chemoattractants (such as CCL2, CCL7, and CCL12), resulting in the further accumulation of mononuclear macrophages.